Deuterium oxide (USAN)
KEGG drug D03703

## Properties
Formula: H2O
Exact mass: 20.0231
Mol weight: 18.02

## Efficacy
Radioactive agent

## Cross-references
CAS: 7789-20-0
PubChem: 47205887
PDB-CCD: DOD[PDBj]
LigandBox: D03703
NIKKAJI: J95.184F
